Pathway figure: Mechanisms Involved in Gut Microbiota Regulation of Skeletal Muscle
Paper: Mechanisms Involved in Gut Microbiota Regulation of Skeletal Muscle. Guangyao Li, et al. Oxid Med Cell Longev. 2022;2022:2151191. PMC9132697, F4

Caption: BAs promote protein synthesis and strengthen muscle mass through the FXR/FGF15/19 signaling pathway.
